RHEA:32631: erythromycin 12 hydroxylase

Enzyme classification: EC 1.14.13.154, erythromycin 12 hydroxylase
Equation: erythromycin D + NADPH + O2 + H(+) = erythromycin C + NADP(+) + H2O
Left side:
- erythromycin D [erythromycin D(1+)]: CHEBI:63677; formula C36H66NO12, charge 1; SMILES CC[C@H]1OC(=O)[C@H](C)[C@@H](O[C@H]2C[C@@](C)(O)[C@@H](O)[C@H](C)O2)[C@H](C)[C@@H](O[C@@H]2O[C@H](C)C[C@H]([NH+](C)C)[C@H]2O)[C@](C)(O)C[C@@H](C)C(=O)[C@H](C)[C@@H](O)[C@H]1C
- NADPH [NADPH(4−)]: CHEBI:57783; formula C21H26N7O17P3, charge -4; SMILES NC(=O)C1=CN([C@@H]2O[C@H](COP(=O)([O-])OP(=O)([O-])OC[C@H]3O[C@@H](n4cnc5c(N)ncnc54)[C@H](OP(=O)([O-])[O-])[C@@H]3O)[C@@H](O)[C@H]2O)C=CC1
- O2 [dioxygen]: CHEBI:15379; formula O2, charge 0; SMILES O=O
- H(+) [hydron]: CHEBI:15378; formula H, charge 1; SMILES [H+]
Right side:
- erythromycin C [erythromycin C(1+)]: CHEBI:64258; formula C36H66NO13, charge 1; SMILES CC[C@H]1OC(=O)[C@H](C)[C@@H](O[C@H]2C[C@@](C)(O)[C@@H](O)[C@H](C)O2)[C@H](C)[C@@H](O[C@@H]2O[C@H](C)C[C@H]([NH+](C)C)[C@H]2O)[C@](C)(O)C[C@@H](C)C(=O)[C@H](C)[C@@H](O)[C@]1(C)O
- NADP(+) [NADP(3−)]: CHEBI:58349; formula C21H25N7O17P3, charge -3; SMILES NC(=O)c1ccc[n+]([C@@H]2O[C@H](COP(=O)([O-])OP(=O)([O-])OC[C@H]3O[C@@H](n4cnc5c(N)ncnc54)[C@H](OP(=O)([O-])[O-])[C@@H]3O)[C@@H](O)[C@H]2O)c1
- H2O [water]: CHEBI:15377; formula H2O, charge 0; SMILES O
Reaction SMILES (left to right): CC[C@H]1OC(=O)[C@H](C)[C@@H](O[C@H]2C[C@@](C)(O)[C@@H](O)[C@H](C)O2)[C@H](C)[C@@H](O[C@@H]2O[C@H](C)C[C@H]([NH+](C)C)[C@H]2O)[C@](C)(O)C[C@@H](C)C(=O)[C@H](C)[C@@H](O)[C@H]1C.NC(=O)C1=CN([C@@H]2O[C@H](COP(=O)([O-])OP(=O)([O-])OC[C@H]3O[C@@H](N4C=NC5=C4N=CN=C5N)[C@H](OP(=O)([O-])[O-])[C@@H]3O)[C@@H](O)[C@H]2O)C=CC1.O=O.[H+]>>CC[C@H]1OC(=O)[C@H](C)[C@@H](O[C@H]2C[C@@](C)(O)[C@@H](O)[C@H](C)O2)[C@H](C)[C@@H](O[C@@H]2O[C@H](C)C[C@H]([NH+](C)C)[C@H]2O)[C@](C)(O)C[C@@H](C)C(=O)[C@H](C)[C@@H](O)[C@]1(C)O.NC(=O)C1=CC=C[N+]([C@@H]2O[C@H](COP(=O)([O-])OP(=O)([O-])OC[C@H]3O[C@@H](N4C=NC5=C4N=CN=C5N)[C@H](OP(=O)([O-])[O-])[C@@H]3O)[C@@H](O)[C@H]2O)=C1.[H]O[H]
Status: approved, chemically balanced.
Cross-references: MetaCyc RXN-12925; KEGG R05522

Enzymes curated in Swiss-Prot (1 proteins, 1 organisms):
- Saccharopolyspora erythraea (strain ATCC 11635 / DSM 40517 / JCM 4748 / NBRC 13426 / NCIMB 8594 / NRRL 2338): eryK, Erythromycin C-12 hydroxylase (P48635; experimental; PMID:7849045)

Literature: PMID:20845962, PMID:7849045, PMID:19625248
